Pathway: UMP biosynthesis via de novo pathway
Organism: Glaesserella parasuis serovar 5 (strain SH0165) (Haemophilus parasuis)

Class: Pyrimidine metabolism

Sub-pathway: orotate from (S)-dihydroorotate (quinone route)
Step 1 of 1: Dihydroorotate dehydrogenase (quinone), gene pyrD (HAPS_2040), UniProt B8F848, EC 1.3.5.2
  (S)-dihydroorotate + a quinone = orotate + a quinol [RHEA:30187]
  Cofactors: FMN
  Location: Cell membrane; Peripheral membrane protein
  Evidence for the pathway: by sequence model

Sub-pathway: UMP from orotate
Step 1 of 2: Orotate phosphoribosyltransferase, gene pyrE (HAPS_0826), UniProt B8F557, EC 2.4.2.10
  orotidine 5'-phosphate + diphosphate = orotate + 5-phospho-alpha-D-ribose 1-diphosphate [RHEA:10380]
  Cofactors: Mg(2+)
  Evidence for the pathway: by sequence model
Step 2 of 2: Orotidine 5'-phosphate decarboxylase, gene pyrF (HAPS_0456), UniProt B8F472, EC 4.1.1.23
  orotidine 5'-phosphate + H(+) = UMP + CO2 [RHEA:11596]
  Function: Catalyzes the decarboxylation of orotidine 5'-monophosphate (OMP) to uridine 5'-monophosphate (UMP).
  Evidence for the pathway: by sequence model
